MIN4 (SGD:S000007621)
Organism: Saccharomyces cerevisiae S288C
Type: Gene Ontology causal activity model

Annotated activities:
- MIN4 has no recorded biological process [no data found: GO_REF:0000015]
- MIN4 has no recorded molecular function [no data found: GO_REF:0000015]
Other statements:
- MIN4 (located in mitochondrion) [high throughput direct assay: PMID 14562095]